Transcription factor: HMGB2 (high mobility group box 2)
Species: Homo sapiens
Database: TRRUST v2
Content: regulatory links found by sentence-based text mining and checked by hand

Activated targets (2):
- GFI1B (growth factor independent 1B transcriptional repressor): PMID 19965638
- TNF (tumor necrosis factor): PMID 18218727
